Text mining of the figure suggests these Homo sapiens genes: PTPN11, SOS1, GRB2

Caption: Direct and indirect RAS inhibitors. RAS proteins are synthesized in the cytosol, and different covalent inhibitors of KRASG12C are currently in clinical trials (1). RAS functioning requires membrane anchorage, which can be achieved through farnesylation by farnesyltransferase (FTase) or geranylation by geranylgeranylprenyltransferase (GGTase). By inhibiting FTase or GGTase, RAS membrane anchoring is prevented and RAS function blocked (2). Inhibition of PTPN11 (3) or SOS1/2 (4) prevents RAS activation through upstream signaling.
Paper: RAS pathway regulation in melanoma. Amira Al Mahi, et al. Dis Model Mech. 2022 Feb 1;15(2):dmm049229. PMC8905719, F5
Pathway figure: RAS pathway regulation in melanoma
